A compound

Properties
  Formula: C20H32
  Exact mass: 272.2504
  Mol weight: 272.4681

Reactions
  Geranylgeranyl diphosphate <=> this compound + Diphosphate (R12365, EC 4.2.3.203)

This compound is Isoelisabethatriene.
KEGG compound C22110

Cross-references
  PubChem: 384585163
